CAMK2B
Organism: Homo sapiens

Complexes listed under this subunit:
- CAMK2B x4 [PDB; PDB:7urw, PDB:7urz, PDB:7ury, PDB:3bhh]